MNXR206755: reaction in the MetaNetX namespace

Reaction: acetyl-CoA + CoA-omega-COOH-dinor-LTE4 = 5 H(+) + CoA + CoA-20-COOH-18-oxo-LTE4
Mass and charge balanced.

The same reaction in each source database:
- VMH RE3575X: Coenzyme A + CoA-20-COOH-18-oxo-LTE4 => Acetyl-CoA + CoA-omega-COOH-dinor-LTE4
